Complex: ATR-ATRIP DNA damage-sensing kinase complex
Organism: Homo sapiens
Complex Portal accession: CPX-3622
Assembly: Heterotetramer

Master regulator of the DNA damage response controlling a signaling cascade required for the maintenance of genomic integrity. Activated by RPA complex-coated single-stranded DNA at the site of DNA double-strand breaks and stalled replication forks. Appears to control the production of an adequate and balanced pool of deoxyribonucleotides and maintain replication fork stability.

Properties: The complex consists of two ATR monomers in distinct conformations. ATRIP locks the N-termini of the two ATR monomers to favor ATR-ATRIP complex formation and functional diversity. The isolated “head-head” and “tail-tail” each adopts a pseudo 2-fold symmetry. The catalytic pockets face outward and substrate access is not restricted by inhibitory elements.

Gene Ontology: regulation of double-strand break repair (GO:2000779); nucleus (GO:0005634); protein serine/threonine kinase activity (GO:0004674); ATR-ATRIP complex (GO:0070310)

Components:
1. ATR (Serine/threonine-protein kinase ATR, UniProt Q13535), 2 copies
2. ATRIP (ATR-interacting protein, UniProt Q8WXE1), 2 copies

EC: 2.7.11.1
Rhea reactions: RHEA:46608, RHEA:17989
Reactome: R-HSA-176269
PDB structures: 5yz0
EMDB maps: EMD-6862
ChEMBL targets: CHEMBL4106138
Evidence: physical interaction evidence used in manual assertion (ECO:0000353); intact:EBI-15650188
References: PMID 28036033